Organism: Rhizobium meliloti (strain 1021) (Ensifer meliloti) (Sinorhizobium meliloti)

Member: tRNA (guanine-N(7)-)-methyltransferase, gene trmB (R00412), UniProt Q92SI3, EC 2.1.1.33
  guanosine(46) in tRNA + S-adenosyl-L-methionine = N(7)-methylguanosine(46) in tRNA + S-adenosyl-L-homocysteine [RHEA:42708]
  Evidence for the pathway: by sequence model

Pathway: N(7)-methylguanine-tRNA biosynthesis (trna modification) in Rhizobium meliloti (strain 1021) (Ensifer meliloti) (Sinorhizobium meliloti).
